MNXR201300: reaction in the MetaNetX namespace

Reaction: an N(4)-{beta-D-GlcNAc-(1->2)-alpha-D-Man-(1->3)-[beta-D-GlcNAc-(1->2)-alpha-D-Man-(1->6)]-beta-D-Man-(1->4)-beta-D-GlcNAc-(1->4)-[alpha-L-Fuc-(1->6)]-beta-D-GlcNAc}-L-asparaginyl-[protein] + UDP-N-acetyl-alpha-D-glucosamine = UDP + N(4)-{beta-D-GlcNAc-(1->2)-[beta-D-GlcNAc-(1->4)]-alpha-D-Man-(1->3)-[beta-D-GlcNAc-(1->2)-alpha-D-Man-(1->6)]-beta-D-Man-(1->4)-beta-D-GlcNAc-(1->4)-[alpha-L-Fuc-(1->6)]-beta-D-GlcNAc}-asparaginyl-[protein]
Not balanced or not checked.
Compounds:
- an N(4)-{beta-D-GlcNAc-(1->2)-alpha-D-Man-(1->3)-[beta-D-GlcNAc-(1->2)-alpha-D-Man-(1->6)]-beta-D-Man-(1->4)-beta-D-GlcNAc-(1->4)-[alpha-L-Fuc-(1->6)]-beta-D-GlcNAc}-L-asparaginyl-[protein] (MNXM1090658; rheaG:13532)
- UDP-N-acetyl-alpha-D-glucosamine (MNXM1104529; chebi:57705), C17H25N3O17P2, charge -2, SMILES CC(=O)N[C@H]1[C@@H](OP(=O)([O-])OP(=O)([O-])OC[C@H]2O[C@@H](N3C=CC(=O)NC3=O)[C@H](O)[C@@H]2O)O[C@H](CO)[C@@H](O)[C@@H]1O
- UDP (MNXM1102128; chebi:58223), C9H11N2O12P2, charge -3, SMILES O=C1C=CN([C@@H]2O[C@H](COP(=O)([O-])OP(=O)([O-])[O-])[C@@H](O)[C@H]2O)C(=O)N1
- N(4)-{beta-D-GlcNAc-(1->2)-[beta-D-GlcNAc-(1->4)]-alpha-D-Man-(1->3)-[beta-D-GlcNAc-(1->2)-alpha-D-Man-(1->6)]-beta-D-Man-(1->4)-beta-D-GlcNAc-(1->4)-[alpha-L-Fuc-(1->6)]-beta-D-GlcNAc}-asparaginyl-[protein] (MNXM1563380; rheaG:18198)

The same reaction in each source database:
- Rhea 69623: an N(4)-{beta-D-GlcNAc-(1->2)-alpha-D-Man-(1->3)-[beta-D-GlcNAc-(1->2)-alpha-D-Man-(1->6)]-beta-D-Man-(1->4)-beta-D-GlcNAc-(1->4)-[alpha-L-Fuc-(1->6)]-beta-D-GlcNAc}-L-asparaginyl-[protein] + UDP-N-acetyl-alpha-D-glucosamine = N(4)-{beta-D-GlcNAc-(1->2)-[beta-D-GlcNAc-(1->4)]-alpha-D-Man-(1->3)-[beta-D-GlcNAc-(1->2)-alpha-D-Man-(1->6)]-beta-D-Man-(1->4)-beta-D-GlcNAc-(1->4)-[alpha-L-Fuc-(1->6)]-beta-D-GlcNAc}-asparaginyl-[protein] + UDP + H(+)
